PTPRA (Homo sapiens): relations recorded in HumanCyc
Pathway Commons derived these pairs by rule from the database's reactions. Any PMIDs belong to those reactions, and may not test the pair.

PTPRA catalyses a step that precedes the step catalysed by SELENOO [PMID 30270044]; TPST1 [PMID 9501187]; TPST2.